Kinetic measurements of one enzymatic reaction
Escherichia coli: deoxyribose-phosphate aldolase (EC 4.1.2.4), deoC (P0A6L0). Source: Structure-based mutagenesis approaches toward expanding the substrate specificity of D-2-deoxyribose-5-phosphate aldolase (PMID 12467706).
  - forward direction; recombinant; pH 7.5, 25 °C; kcat/Km(2-Deoxy-D-ribose) 2 ± 0.3 M^-1 s^-1, Km(2-Deoxy-D-ribose) 0.057 ± 0.007 M, concentration(2-Deoxy-D-ribose) 0.005 to 0.2 M, kcat 0.107 ± 0.005 s^-1
  - forward direction; concentration(2-Deoxy-D-ribose) 0.005 to 0.2 M, kcat 0.022 ± 0.02 s^-1, Km(2-Deoxy-D-ribose) 0.063 ± 0.022 M, kcat/Km(2-Deoxy-D-ribose) 0.3 ± 0.1 M^-1 s^-1
  - forward direction; kcat/Km(2-Deoxy-D-ribose) 1.9 ± 0.2 M^-1 s^-1, Km(2-Deoxy-D-ribose) 0.033 ± 0.003 M, concentration(2-Deoxy-D-ribose) 0.005 to 0.2 M, kcat 0.064 ± 0.001 s^-1
  - forward direction; kcat/Km(2-Deoxy-D-ribose) 5 ± 0.9 M^-1 s^-1, concentration(2-Deoxy-D-ribose) 0.005 to 0.2 M, kcat 0.21 ± 0.01 s^-1, Km(2-Deoxy-D-ribose) 0.039 ± 0.006 M
  - forward direction; kcat 0.175 ± 0.007 s^-1, Km(2-Deoxy-D-ribose) 0.067 ± 0.008 M, kcat/Km(2-Deoxy-D-ribose) 2.6 ± 0.4 M^-1 s^-1, concentration(2-Deoxy-D-ribose) 0.005 to 0.2 M
  - forward direction; kcat/Km(2-Deoxy-D-ribose) 4e-06 M^-1 s^-1, concentration(2-Deoxy-D-ribose) 0.005 to 0.2 M

Reaction: 2-Deoxy-D-ribose <-> Acetaldehyde + D-Glyceraldehyde (SABIO-RK)